Elongation factor 2 (gene EEF2, UniProt P13639, HMDBP02947, locus 19pter-q12); also called EF-2

Organism: Homo sapiens
EC: 3.6.5.-
Location: Cytoplasm
General function: Involved in GTPase activity
Specific function: This protein promotes the GTP-dependent translocation of the nascent protein chain from the A-site to the P-site of the ribosome
Domains: GTP_EFTU (PF00009), GTP_EFTU_D2 (PF03144), EFG_C (PF00679), EFG_IV (PF03764)

Associated metabolites
Guanosine triphosphate; Guanosine diphosphate; Phosphate; Water

Gene Ontology
Function: nucleoside-triphosphatase activity; guanyl nucleotide binding; guanyl ribonucleotide binding; gtp binding; gtpase activity; purine nucleotide binding; hydrolase activity; catalytic activity; nucleotide binding; binding; pyrophosphatase activity; hydrolase activity, acting on acid anhydrides, in phosphorus-containing anhydrides; hydrolase activity, acting on acid anhydrides

References
PMID 15489334, PMID 19608861, PMID 18669648, PMID 15302935, PMID 17081983, PMID 19413330, PMID 16964243, PMID 17287340, PMID 16083285, PMID 16097034, PMID 2610926, PMID 1596361, PMID 2840927, PMID 19417104